# RLP30
Organism: Arabidopsis thaliana
Protein name: Receptor-like protein 30

Ligands in cell-cell communication lists:
PAP3 (Purple acid phosphatase 3): listed by PlantPhoneDB; from IntAct; from BIOGRID